An enzyme

[Reaction]
- phosphatidyl-L-serine = phosphatidylethanolamine + CO2

[Reactions in KEGG]
- Phosphatidylserine <=> Phosphatidylethanolamine + CO2 (R02055)

[Substrates]
- phosphatidyl-L-serine

[Products]
- phosphatidylethanolamine; CO2

[Pathways]
- Glycerophospholipid metabolism (map00564)
- Metabolic pathways (map01100)
- Biosynthesis of secondary metabolites (map01110)

This enzyme is phosphatidylserine decarboxylase.
EC 4.1.1.65
Class: Lyases > Carbon-carbon lyases > Carboxy-lyases
Systematic name: phosphatidyl-L-serine carboxy-lyase (phosphatidylethanolamine-forming)
Also called: PS decarboxylase; phosphatidyl-L-serine carboxy-lyase

[Comment]
- The enzyme contains a tightly-bound pyruvoyl cofactor.

[Orthologs]
- phosphatidylserine decarboxylase (psd, PISD, K01613): human PISD; budding yeast PSD2, PSD1; Arabidopsis PSD1, PSD3, PSD2; E. coli psd

[History]
- EC 4.1.1.65 created 1976

[References]
- KANFER J and KENNEDY EP. METABOLISM AND FUNCTION OF BACTERIAL LIPIDS. II. BIOSYNTHESIS OF PHOSPHOLIPIDS IN ESCHERICHIA COLI. J Biol Chem 239:1720-6 (1964) PMID:14213340
- Satre M and Kennedy EP. Identification of bound pyruvate essential for the activity of phosphatidylserine decarboxylase of Escherichia coli. J Biol Chem 253:479-83 (1978) PMID:338609
- Hovius R et al. On the mechanism of the mitochondrial decarboxylation of phosphatidylserine. J Biol Chem 267:16790-5 (1992) PMID:1512221
- Auchi L et al. Purification of plasma membrane rat liver phosphatidylserine decarboxylase. Biochem Soc Trans 21:488S (1993) PMID:8132055
